APLP1 (Homo sapiens): relations recorded in Comparative Toxicogenomics Database
Pathway Commons computed the links between genes from records about chemicals. Many just mean that two genes share a chemical or a treatment in the cited papers.

APLP1 has its expression controlled by NFE2L2 [PMID 23023193]; TGFB1 [PMID 30165855].
APLP1 has its state changed by ATOX1 [PMID 24855651, 32278528]; ATP7A [PMID 11350187, 14985339, 15467011, 15923132, 21336677, 23345593 and 5 more]; ATP7B [PMID 16549536, 24368744, 24522273, 24855651, 32278528]; BDNF [PMID 16150056]; CA1 [PMID 23720494, 24855651]; CLDN3 [PMID 23053666, 24855651]; CLDN4 [PMID 23053666, 24855651]; EGF [PMID 1502195, 24855651]; HSPA1B [PMID 16513158, 24855651]; IFNA1 [PMID 16005709, 24855651]; IFNA13 [PMID 16005709, 24855651]; IFNG [PMID 19306086, 24855651]; IL1A [PMID 1502195, 9278552, 24855651]; IL1B [PMID 1502195, 24855651]; IL6 [PMID 16513158, 20471814, 21333594, 24855651]; LEP [PMID 10965932, 24855651]; MCOLN1 [PMID 20864526, 24855651]; MIR182 [PMID 22045813, 24855651]; MIR183 [PMID 22045813, 24855651]; MIR96 [PMID 22045813, 24855651]; MTHFR [PMID 24583748, 24855651]; NBDY [PMID 23720494, 24855651]; NGB [PMID 19154338, 24855651]; PPCDC [PMID 23720494, 24855651]; PSEN1 [PMID 21239495, 24855651].
APLP1 has its state changed by SCO1 [PMID 21563821, 24855651]; SCO2 [PMID 21563821, 23345593, 24855651]; SELENBP1 [PMID 23720494, 24855651]; SLC11A2 [PMID 19306086, 24855651]; SLC30A1 [PMID 18615482, 24855651]; SLC30A2 [PMID 17065149, 17126599, 17349999, 19494234, 19496757, 24855651]; SLC30A3 [PMID 17349999, 24855651]; SLC30A5 [PMID 17234632, 24855651]; SLC30A8 [PMID 16984975, 24855651]; SLC31A1 [PMID 24855651, 25594011, 32278528]; SLC31A2 [PMID 24522273, 24855651]; SLC39A1 [PMID 11301334, 12888280, 14525987, 15322118, 17126599, 24855651 and 1 more]; SLC39A4 [PMID 12801924, 14709598, 15322118, 17126599, 17202136, 24855651]; SLC39A6 [PMID 12839489, 17126599, 18272141, 24855651]; SLC39A8 [PMID 18390834, 24855651]; SMIM1 [PMID 23720494, 24855651]; TNF [PMID 7532385, 16513158, 19306086, 24855651]; TRPM7 [PMID 24855651, 30770447]; TRPV5 [PMID 23968883, 24855651]; TRPV6 [PMID 21146870, 24855651].
APLP1 is affected by 17beta-estradiol [PMID 30165855]; Arsenic [PMID 25304211]; Copper [PMID 24855651]; Zinc deficiency [PMID 24855651]; aflatoxin B1 [PMID 20106945, 21632981]; all-trans-retinoic acid [PMID 16150056]; antimycin A [PMID 33512557]; aristolochic acid A [PMID 33212167]; atrazine [PMID 22378314]; azoxystrobin [PMID 33512557]; benzo[a]pyrene [PMID 20106945, 21632981, 22228805, 27901495]; butyric acid [PMID 34581912]; cisplatin [PMID 27392435]; cyclosporin A [PMID 27989131]; deguelin [PMID 33512557]; doxorubicin [PMID 29803840, 30031762]; ethylenediaminetetraacetic acid [PMID 24855651]; methylmercury chloride [PMID 28001369]; paracetamol [PMID 22230336]; picoxystrobin [PMID 33512557]; pyrimidifen [PMID 33512557]; quercetin [PMID 21632981]; rotenone [PMID 33512557]; sarin [PMID 19522546]; silicon dioxide [PMID 25895662].
APLP1 is affected by sodium arsenite [PMID 34032870]; sulforaphane [PMID 31838189]; temozolomide [PMID 31758290]; valproic acid [PMID 23179753, 25979313, 29154799].
APLP1 is in a complex with APLP2; APP.